# hsa-miR-6799-3p

Organism: Homo sapiens
Source: miRTarBase
Content: experimentally tested microRNA to target interactions; genes are those of the organism named

Weak evidence from HITS-CLIP, PMID 19536157 (11):
- VANGL2 (VANGL planar cell polarity protein 2)
- SCAMP2 (secretory carrier membrane protein 2)
- ZBTB7B (zinc finger and BTB domain containing 7B)
- CAMKV (CaM kinase like vesicle associated)
- PTGS1 (prostaglandin-endoperoxide synthase 1)
- NDUFV3 (NADH:ubiquinone oxidoreductase subunit V3)
- TRIM67 (tripartite motif containing 67)
- TMEM184A (transmembrane protein 184A)
- APOL6 (apolipoprotein L6)
- CTC1 (CST telomere replication complex component 1)
- FAM107A (family with sequence similarity 107 member A)

Weak evidence from HITS-CLIP, PMID 23313552 (7):
- CBX2 (chromobox 2)
- CPEB4 (cytoplasmic polyadenylation element binding protein 4)
- CPS1 (carbamoyl-phosphate synthase 1)
- GDPD5 (glycerophosphodiester phosphodiesterase domain containing 5)
- HNRNPA1 (heterogeneous nuclear ribonucleoprotein A1)
- HNRNPA1L2 (heterogeneous nuclear ribonucleoprotein A1 like 2)
- REL (REL proto-oncogene, NF-kB subunit)

Weak evidence from HITS-CLIP, PMID 23824327 (9):
- BIVM (basic, immunoglobulin-like variable motif containing)
- DAB2 (DAB adaptor protein 2)
- GK5 (glycerol kinase 5)
- KCNK10 (potassium two pore domain channel subfamily K member 10)
- PPM1F (protein phosphatase, Mg2+/Mn2+ dependent 1F)
- SACK1F (scaffolding CK1 anchoring protein F)
- TIPE1 (TNF alpha induced protein 8 like 1)
- ZNF285 (zinc finger protein 285)
- ZNF551 (zinc finger protein 551)

Weak evidence from HITS-CLIP, PMID 27418678 (3):
- NXPE3 (neurexophilin and PC-esterase domain family member 3)
- PRKAR2A (protein kinase cAMP-dependent type II regulatory subunit alpha)
- UBE2G2 (ubiquitin conjugating enzyme E2 G2)

Weak evidence from PAR-CLIP, PMID 20371350 (6):
- LRRC58 (leucine rich repeat containing 58)
- ATXN1 (ataxin 1)
- RAB8A (RAB8A, member RAS oncogene family)
- MTFR1L (mitochondrial fission regulator 1 like)
- LSM4 (LSM4 homolog, U6 small nuclear RNA and mRNA degradation associated)
- CASP16P (caspase 16, pseudogene)

Weak evidence from PAR-CLIP, PMID 21572407 (2):
KIF3B, MARCHF9

Weak evidence from PAR-CLIP, PMID 22012620 (4):
ETV5, FOXH1, HMGA1, KY

Weak evidence from PAR-CLIP, PMID 23446348 (5):
- ANKRD33B (ankyrin repeat domain 33B)
- MAP3K20 (mitogen-activated protein kinase kinase kinase 20)
- POLR3G (RNA polymerase III subunit G)
- XKR7 (XK related 7)
- ZNF354B (zinc finger protein 354B)

Weak evidence from PAR-CLIP, PMID 23592263 (3):
MLXIP, ARHGEF2, NUFIP2

Weak evidence from PAR-CLIP, PMID 24398324 (1):
VAV3

Weak evidence from PAR-CLIP, PMID 26701625 (2):
CDK16 COX6C

Weak evidence from PAR-CLIP, PMID 27292025 (1):
- MINK1 (misshapen like kinase 1)
